Organism: Aspergillus nidulans (strain FGSC A4 / ATCC 38163 / CBS 112.46 / NRRL 194 / M139) (Emericella nidulans)

Sub-pathway: D-glyceraldehyde 3-phosphate and glycerone phosphate from D-glucose
Step 1 of 4: Hexokinase, gene hxkA, UniProt P80581, EC 2.7.1.1
  a D-hexose + ATP => a D-hexose 6-phosphate + ADP + H(+) [RHEA:22740]
  D-fructose + ATP => D-fructose 6-phosphate + ADP + H(+) [RHEA:16125]
  D-glucose + ATP = D-glucose 6-phosphate + ADP + H(+) [RHEA:17825]
  Function: Catalyzes the phosphorylation of hexose, such as D-glucose and D-fructose, to hexose 6-phosphate (D-glucose 6-phosphate and D-fructose 6-phosphate, respectively). Mediates the initial step of glycolysis by catalyzing phosphorylation of D-glucose to D-glucose 6-phosphate.
  Evidence for the pathway: by similarity

Sub-pathway: D-glyceraldehyde 3-phosphate from glycerone phosphate
Step 1 of 1: Triosephosphate isomerase, gene tpiA, UniProt P04828, EC 5.3.1.1
  D-glyceraldehyde 3-phosphate = dihydroxyacetone phosphate [RHEA:18585]

Sub-pathway: pyruvate from D-glyceraldehyde 3-phosphate
Step 1 of 5: Glyceraldehyde-3-phosphate dehydrogenase, gene gpdA, UniProt P20445, EC 1.2.1.12
  D-glyceraldehyde 3-phosphate + phosphate + NAD(+) = (2R)-3-phospho-glyceroyl phosphate + NADH + H(+) [RHEA:10300]
  Location: Cytoplasm
  Function: Involved in osmoadaptation.
Step 2 of 5: Phosphoglycerate kinase, gene pgkA, UniProt P11977, EC 2.7.2.3
  (2R)-3-phosphoglycerate + ATP = (2R)-3-phospho-glyceroyl phosphate + ADP [RHEA:14801]
  Cofactors: Mg(2+)
  Location: Cytoplasm. Mitochondrion
  Evidence for the pathway: by similarity
Step 4 of 5: Enolase, gene enoA, UniProt Q5B135, EC 4.2.1.11
  (2R)-2-phosphoglycerate = phosphoenolpyruvate + H2O [RHEA:10164]
  Cofactors: Mg(2+)
  Location: Cytoplasm
Step 5 of 5: Pyruvate kinase, gene pkiA, UniProt P22360, EC 2.7.1.40
  pyruvate + ATP = phosphoenolpyruvate + ADP + H(+) [RHEA:18157]
  Cofactors: Mg(2+), K(+)
  Regulation: Regulated by phosphoenolpyruvate substrate and allosteric effectors such as fructose 1,6 diphosphate and magnesium.

Pathway: glycolysis (carbohydrate degradation) in Aspergillus nidulans (strain FGSC A4 / ATCC 38163 / CBS 112.46 / NRRL 194 / M139) (Emericella nidulans).
